Epo (MGI:MGI:95407)
GO-CAM causal activity model. Organism: Mus musculus.

Annotated activities:
- Epo acts causally upstream of or within negative regulation of myeloid cell apoptotic process [PMID 17981124]
- Epo acts causally upstream of or within regulation of transcription by RNA polymerase II [PMID 17300687]
- Epo acts causally upstream of or within hemoglobin biosynthetic process [PMID 17300687]
- Epo acts causally upstream of or within response to hypoxia [PMID 15016652]
- Epo acts causally upstream of or within erythrocyte differentiation [PMID 15591122]
- Epo acts causally upstream of or within embryo implantation [PMID 17300687]
- Epo acts causally upstream of or within apoptotic process [PMID 17300687]
Other statements:
- Epo (located in extracellular region) [PMID 15016652]